Pathway figure: Diet and Energy-Sensing Inputs Affect TorC1-Mediated Axon Misrouting but Not TorC2-Directed Synapse Growth in a Drosophila Model of Tuberous Sclerosis
Paper: Diet and Energy-Sensing Inputs Affect TorC1-Mediated Axon Misrouting but Not TorC2-Directed Synapse Growth in a Drosophila Model of Tuberous Sclerosis. Brian Dimitroff, et al. PLoS One. 2012;7(2):e30722. PMC3272037, Figure 10
Automatic matches of the figure's words to Drosophila melanogaster gene names (unchecked): Tsc1, Akt, Pdk1, S6k

Caption: A schematic diagram illustrating the effects of Tor-signaling elements on axon guidance and synapse growth. Rheb-mediated axon misrouting defects are dependent on signaling through TorC1 and S6k, and can be rescued by diet restriction or AMPK expression. Axon guidance is largely insensitive to changes in Pi3K. Synapse overgrowth mediated by Rheb overexpression is dependent on signaling through TorC2, is not rescued by caloric restriction or AMPK activation, and is exacerbated by knockdown of S6k, suggesting the removal of a feedback inhibition. Synapse overgrowth is also induced by Pi3K overexpression, similarly to Rheb.
